Reaction: glycine + 3-phenylpyruvate = glyoxylate + L-phenylalanine
Mass and charge balanced.
Compounds:
- glycine (MNXM29; chebi:57305), C2H5NO2, charge 0, SMILES [NH3+]CC(=O)[O-]
- 3-phenylpyruvate (MNXM730221; chebi:18005), C9H7O3, charge -1, SMILES O=C([O-])C(=O)CC1=CC=CC=C1
- glyoxylate (MNXM69; chebi:36655), C2HO3, charge -1, SMILES O=CC(=O)[O-]
- L-phenylalanine (MNXM741664; chebi:58095), C9H11NO2, charge 0, SMILES [NH3+][C@@H](CC1=CC=CC=C1)C(=O)[O-]

The same reaction in each source database:
- Rhea: glyoxylate + L-phenylalanine = 3-phenylpyruvate + glycine
- SABIO-RK: L-Phenylalanine + Glyoxylate = Glycine + Phenylpyruvate

Names: glutamine--pyruvate transaminase; kynurenine--oxoglutarate transaminase
EC numbers: 2.6.1.15 (glutamine--pyruvate transaminase); 2.6.1.7 (kynurenine--oxoglutarate transaminase)
Source identifiers: Rhea 69120, SABIO-RK 11204
MetaNetX MNXR144335
